Pathway figure: Type 2 Diabetes Complicated With Heart Failure: Research on Therapeutic Mechanism and Potential Drug Development Based on Insulin Signaling Pathway
Paper: Type 2 Diabetes Complicated With Heart Failure: Research on Therapeutic Mechanism and Potential Drug Development Based on Insulin Signaling Pathway. Hui Ye, et al. Front Pharmacol. 2022;13:816588. PMC8927800, F3
Possible Homo sapiens genes, matched automatically to the figure's text: CD96, BAD, CASP9, IGF1, MTOR
Possible Mus musculus genes, matched automatically to the figure's text: Cd96, Bad, Casp9, Mtor

Caption: Signaling pathway cascade diagram.
